TDP2 (tyrosyl-DNA phosphodiesterase 2)
Signalling relations curated in SPIKE. Organism: Homo sapiens.

- Downstream: TDP2 inhibits (-) TOP2A-dsDNA by physical interaction, acting on TOP2A [Zeng 2011, PMID 21030584]
- Downstream: TDP2 inhibits (-) TOP2B by physical interaction [Zeng 2011, PMID 21030584]
- Interacts with: TRAF2 (IP) [PMID 16713569]; TRAF6 (IP) [PMID 16189514]; TRAF5 (IP) [PMID 16189514]; SKIL (Y2H) [PMID 15231748]; ETS1 (IP) [PMID 16189514]; UBE2I (IP) [PMID 16713569]; COPS5 (IP) [PMID 16713569]; SUMO1 (IP) [PMID 16189514]; CD40 (IP) [PMID 16189514]